Set: KEGG_CYSTEINE_AND_METHIONINE_METABOLISM
Species: Arabidopsis thaliana
Database: PlantGSEA
Description: Cysteine and methionine metabolism
Collection: other

Genes (64):
ACO1, ACO2, ACS1, ACS4, ACS5, ACS8, ACS9, AK-HSDH I, AK-HSDH II, AK-LYS1, AK3, ARD1, ASP1, ASP2, ASP3, ASP4, ASP5, AT1G12010, AT1G14810, AT1G55880, AT1G77330, AT3G25570, AT4G08990, AT4G17260, AT4G34840,
AT5G15950, AT5G36160, ATARD2, BUD2, CARAB-AK-LYS, CBL, CMT1, CMT2, CMT3, CS26, CYSC1, CYSD1, DES1, DMT2, DNMT2, EFE, HMT-1, HMT2, HMT3, MAT3, MEE57, MET1, MGL, MS3, MTN1,
MTO1, MTO3, OASA1, OASA2, OASB, OASC, SAHH2, SAMDC, SERAT1;1, SERAT2;1, SPDS1, SPDS2, SPDS3, TAT7
